# dinJ regulon

Organism: Escherichia coli K-12 MG1655
Source: CoryneRegNet 7

Repressed targets (3):
Operon starting at b0226
  - dinJ (b0226), antitoxin/DNA-binding transcriptional repressor DinJ: site CTGTATATTTATTCAG, experimental (RegulonDB)
  - yafQ (b0225), ribosome-dependent mRNA interferase toxin YafQ: experimental (RegulonDB)
- cspE (b0623), transcription antiterminator and regulator of RNA stability CspE: site CTGGATGCGCTTTCAG, experimental (RegulonDB)

Regulator gene: b0226, antitoxin/DNA-binding transcriptional repressor DinJ
